Ddr1: innate immunity interactions
Curated in InnateDB. Organism: Mus musculus.

- Stat4 interacts with Ddr1 (transcriptional regulation; Ddr1 dna). chromatin immunoprecipitation array, CD4-positive helper T cell, PMID 19710469